Kinase: MAPK3 (mitogen-activated protein kinase 3)
Species: Cricetulus griseus
Database: PhosphoSitePlus kinase-substrate dataset
Notation: residue and position, then seven residues on each side, with modifiable residues in lower case

Substrates (1):
- Cad (carbamoyl-phosphate synthetase 2, aspartate transcarbamylase, and dihydroorotase): T456 KVYFLPItPHYVTQV (in vitro, human kinase)
